Organism: Homo sapiens

Ligands in cell-cell communication lists:
- (-)-Morphine: listed by MetaLinksDB; metabolite binding; score 382
- 2-Arachidonyl Glycerol ether: listed by MetaLinksDB; metabolite binding; score 263; score 205
- Acetaldehyde: listed by MetaLinksDB; metabolite binding; score 322
- Adenosine: listed by MetaLinksDB; metabolite binding; score 237
- Alfentanil: listed by MetaLinksDB; metabolite binding; score 273
- Amitriptyline: listed by MetaLinksDB; metabolite binding; score 286
- Amoxapine: listed by MetaLinksDB; metabolite binding; score 214
- Amphetamine: listed by MetaLinksDB; metabolite binding; score 275
- Anandamide: listed by MetaLinksDB; metabolite binding; score 211
- Carvedilol: listed by MetaLinksDB; metabolite binding; score 274
- Chlorpromazine: listed by MetaLinksDB; metabolite binding; score 267
- Ciprofloxacin: listed by MetaLinksDB; metabolite binding; score 282
- Clenbuterol: listed by MetaLinksDB; metabolite binding; score 276
- Cyclohexylamine: listed by MetaLinksDB; metabolite binding; score 307
- D-Mannose: listed by MetaLinksDB; metabolite binding; score 322
- Desipramine: listed by MetaLinksDB; metabolite binding; score 280
- Dopamine: listed by MetaLinksDB; metabolite binding; score 348
- Glycine: listed by MetaLinksDB; metabolite binding; score 283
- Histamine: listed by MetaLinksDB; metabolite binding; score 374; metabolite activation
- LGALS3 (Galectin-3): listed by NicheNet v1; predicted
- Norepinephrine: listed by MetaLinksDB; metabolite binding; score 249
- Nortriptyline: listed by MetaLinksDB; metabolite binding; score 286
- Oxymetazoline: listed by MetaLinksDB; metabolite binding; score 270
- PA(16:0/16:0): listed by MetaLinksDB; metabolite binding; score 322
- PE(16:0/16:0): listed by MetaLinksDB; metabolite binding; score 322
- Palmitic acid: listed by MetaLinksDB; metabolite binding; score 467; metabolite activation
- Polyoxyethylene 40 monostearate: listed by MetaLinksDB; metabolite binding; score 287
- Prazosin: listed by MetaLinksDB; metabolite binding; score 366
- Prostaglandin E1: listed by MetaLinksDB; metabolite binding; score 271
- Prostaglandin E2: listed by MetaLinksDB; metabolite binding; score 309
- Retinal: listed by MetaLinksDB; metabolite binding; score 322
- Serotonin: listed by MetaLinksDB; metabolite binding; score 310
- Tamsulosin: listed by MetaLinksDB; metabolite binding; score 325
- Thioproperazine: listed by MetaLinksDB; metabolite binding; score 275
- Thymidine: listed by MetaLinksDB; metabolite binding; score 205
- Trazodone: listed by MetaLinksDB; metabolite binding; score 209
- Trehalose: listed by MetaLinksDB; metabolite binding; score 322
- Valsartan: listed by MetaLinksDB; metabolite binding; score 417; metabolite activation
- beta-Ionone: listed by MetaLinksDB; metabolite binding; score 322

Receptor: GPR52
Protein name: G protein-coupled receptor 52